# Operon: dcw cluster Genes (SMP0001897, PW001883)

Organism: Escherichia coli
Category: Metabolite Pathway / Signaling

## Reactions and transport
1. RNA polymerase sigma 70 (rpoC, rpoB, rpoA, rpoD) => RNA polymerase sigma 70 (rpoC, rpoB, rpoA, rpoD) (the change is not specified)
2. RNA polymerase sigma 70 (rpoC, rpoB, rpoA, rpoD) => Promoter + RNA polymerase sigma 70 (rpoC, rpoB, rpoA, rpoD)

## Proteins
DNA-directed RNA polymerase subunit beta (rpoB, P0A8V2); DNA-directed RNA polymerase subunit beta' (rpoC, P0A8T7); RNA polymerase, sigma 70 (sigma D) factor (rpoD, P00579); DNA-directed RNA polymerase subunit alpha (rpoA, P0A7Z4)

## Description
The mraZ-rsmH-ftsLI-murEF-mraY-murD-ftsW-murGC-ddlB-ftsQAZ-lpxC operon in E. coli contains a total of 16 genes that are also known as the division cell wall (dcw) gene cluster. These genes are involved in cell division, as well as peptidoglycan synthesis. The only terminator in the operon occurs at the end, so all 16 genes can be transcribed at one time. The operon can be repressed by the transcriptional regulator protein MraZ, which is encoded by the first gene in the operon. The operon excluding the first two proteins can also be repressed by the LexA repressor protein, which inhibits the promoter upstream of ftsL. LexA binds to the promoter region, preventing RNA polymerase from binding in response to something that would cause DNA replication to be halted. The genes after this promoter do not have additional promoters until the ftsQAZ-lpxC genes, which are further regulated. Firstly, regulatory protein SdiA can bind to the promoter upstream of ftsQ and repress the transcription of the four downstream genes. The promoter upstream of the ftsA gene can be activated by the transcriptional regulatory protein RcsB, which is involved in regulation of cell division genes and membrane protein synthesis among other functions. Finally, the compound guanosine 3'-diphosphate 5'-triphosphate (ppGpp) can bind to the promoter upstream of the ftsZ gene, activating transcription. The first gene, mraZ, encodes the transcriptional regulator protein MraZ that regulates the operon. The second gene, rsmH, encodes ribosomal RNA small subunit methyltransferase H, a protein that methylates 16S rRNA. The third gene, ftsL, encodes cell division protein FtsL, a protein that is essential for cell division and may link together cytoplasmic and periplasmic cell division proteins. The fourth gene, ftsI, encodes the peptidoglycan synthase ftsI, another protein essential for cell division that catalyzes cross-linking of the peptidoglycan in the cell wall as the cell divides. The fifth gene, murE, encodes UDP-N-acetylmuramoyl-L-alanyl-D-glutamate (UMAG) 2,6-diaminopimelate ligase. This protein is an enzyme that adds meso-diaminopimelic acid to UMAG, as part of the biosynthesis of peptidoglycan used in the bacteria's cell wall. The sixth gene, murF, encodes UDP-N-acetylmuramoyl-tripeptide--D-alanyl-D-alanine ligase. This protein is an enzyme that catalyzes the formation of UDP-N-acetylmuramoyl-pentapeptide, which is a precursor to murein, another name for peptidoglycan. The seventh gene, mraY, encodes phospho-N-acetylmuramoyl-pentapeptide-transferase. This protein is an enzyme that catalyzes the first step of lipid reactions in peptidoglycan biosynthesis. The eigth gene, murD, encodes UDP-N-acetylmuramoylalanine--D-glutamate ligase, an enzyme that catalyzes the addition of glutamate to UDP-N-acetylmuramoyl-L-alanine (UMA) as part of peptidoglycan biosynthesis. The ninth gene, ftsW, encodes a probable peptidoglycan glycosyltransferase protein that functions as a peptidoglycan polymerase. It was previously thought to be a lipid flippase, but there is evidence to suggest that MurJ is instead the flippase. The tenth gene, murG, encodes UDP-N-acetylglucosamine--N-acetylmuramyl-(pentapeptide) pyrophosphoryl-undecaprenol N-acetylglucosamine transferase. This protein is involved in cell wall formation, catalyzing the formation of undecaprenyl-pyrophosphoryl-MurNAc-(pentapeptide)GlcNAc. The eleventh gene, MurC, encoes UDP-N-acetylmuramate--L-alanine ligase, a protein that is involved in peptidoglycan biosynthesis and cell wall formation. The twelfth gene, ddlB, encodes D-alanine--D-alanine ligase B, a protein that catalyzes the addition of two D-alanine molecules together to form D-alanyl-D-alanine, which is involved in peptidoglycan biosynthesis. The thirteenth gene, ftsQ, encodes cell divison protein FtsQ, an essential cell division protein. It may, along with ftsI, link cytoplasmic and periplasmic cell divions proteins, as well as potentially help formation of the divisome. The divisome is a protein comple that controls cell division. The fourteenth gene, ftsA, encodes cell division protein FtsA, a protein essential for cell division that helps with the formation and possible anchoring of the Z-ring. The Z-ring is formed from FtsZ protein filaments that form a ring around the centre of the cell and triggers splitting of the cell in two. The fifteenth gene, ftsZ, encodes cell division protein FtsZ, which is responsible for forming the Z-ring or contractile ring where the cell will divide. The final gene in the operon, lpxC, encodes UDP-3-O-acyl-N-acetylglucosamine deacetylase. This protein is involved in the biosynthesis of lipid A, a lipid compound found on the outer membrane of gram negative bacteria. Lipid A is considered an endotoxin, and is partially responsible for the activation of an immune response to gram negative bacterial infection.

## References
PMID 17640276, PMID 9614967, PMID 10572301, PMID 11254983, PMID 24659771, PMID 2187182